1,2-di-(9Z,12Z-octadecadienoyl)-sn-glycero-3-phospho-N,N-dimethylethanolamine (cpd39777) in ModelSEED biochemistry

formula C43H78NO8P, charge 0; SMILES CCCCC/C=C\C/C=C\CCCCCCCC(=O)OC[C@H](COP(=O)([O-])OCC[NH+](C)C)OC(=O)CCCCCCC/C=C\C/C=C\CCCCC; InChIKey OUZIZLCUHUZKOQ-GKEUTSOASA-N

Synonyms: PDME(18:2(Z,12Z)/18:2(Z,12Z)) zwitterion

ChEBI 189849

Formed in:
- S-Adenosyl-L-methionine + 1,2-di-(9Z,12Z-octadecadienoyl)-sn-glycero-3-phospho-N-methylethanolamine <=> S-Adenosyl-homocysteine + H+ + 1,2-di-(9Z,12Z-octadecadienoyl)-sn-glycero-3-phospho-N,N-dimethylethanolamine (rxn56984)
- S-Adenosyl-homocysteine + H+ + 1,2-(9Z,12Z-octadecadienoyl)-sn-glycero-3-phosphocholine => S-Adenosyl-L-methionine + 1,2-di-(9Z,12Z-octadecadienoyl)-sn-glycero-3-phospho-N,N-dimethylethanolamine (rxn56985)